Reaction: H2O2 + 4-Methylcatechol <-> 2 H2O + 4-Methyl-o-benzoquinone (SABIO-RK)

Armoracia rusticana: peroxidase (EC 1.11.1.7), PRXC1A (P00433). Source: Reactivity of horseradish peroxidase compound II toward substrates: kinetic evidence for a two-step mechanism (PMID 11052672).
  H2O2 + 4-Methylcatechol => H2O + 4-Methyl-o-benzoquinone; rate law Ping Pong; 25 °C; concentration(H2O2) 0 to 0.0002 M, kcat 2155 ± 105 s^-1, concentration(4-Methylcatechol) 0 to 0.01 M, Km(H2O2) 0.000128 ± 8e-06 M, Vmax 4.31e-06 ± 2e-07 M s^-1, concentration(unknown compound) 1e-09 M, Km(4-Methylcatechol) 0.0013 ± 0.0001 M